Organism: Homo sapiens

Regulation collected from pathway and interaction resources:
1. Signalling regulators without a cited paper, each acts on [this complex]: APOA1 [CellChatDB, CellPhoneDB]

Intercellular roles and location: intracellular, plasma membrane, receptor, transmembrane

Target: AMN+CUBN
Identifier: complex of O60494_Q9BXJ7